Pathway figure: Molecular hypothesis of tumor progression in uveal melanoma, highlighting the role of PRAME reported herein
Paper: PRAME as an independent biomarker for metastasis in uveal melanoma. Matthew G. Field, et al. Clin Cancer Res. ;22(5):1234-1242. PMC4780366, F4
Text mining of the figure suggests these Homo sapiens genes: GNAQ, BAP1, PRAME, EIF1AX, SF3B1

Caption: Molecular hypothesis of tumor progression in uveal melanoma, highlighting the role of PRAME reported herein. Increased PRAME mRNA expression in Class 1 uveal melanomas is associated with transcriptional up-regulation of key genes involved in chromosome maintenance and stability, many of which are located on chromosome 1q and 6p and contain regulatory elements for transcription factors that interact with PRAME, including the retinoic acid receptor and NFY complexes. These observations suggest a possible feed-forward mechanism in which progressively increasing PRAME expression and specific chromosomal gains mutually reinforce one another to promote Class 1 tumor progression. There was a significant association of this pathway with SF3B1 mutations, which were mutually exclusive with EIF1AX mutations, suggesting a bifurcated pathway. This Class 1 metastatic pathway was distinct from the more common pathway leading to metastasis through the bi-allelic loss of BAP1 and acquisition of the Class 2 gene expression profile.
